Candidate Homo sapiens genes, from OCR of the figure and alias matching: ACE2, TLR1, TLR2, TLR5, TLR6, TMPRSS2, JAK1, TYK2, JAK2, STAT1, STAT2, STAT3, MAVS, TLR7, CGAS, TLR9, MYD88, TRAF3, IRF9, TRAF6, TBK1, IL6

Caption: Inflammation triggered by macrophage after SARS-CoV-2 infection. Activation of Toll-like receptors (TLRs) occurs when they recognise pathogen-associated molecular patterns (PAMPs). These patterns are typically found in foreign organisms, such as bacteria and viruses. TLR localisation can occur on either the cell surface (TLR-1, -2, -4, -5, -6, -10) or in intracellular compartments such as endosomes (TLR-3, -7, -8, -9). The ability to recognise viral single-stranded RNA (ssRNA) implies its potential for SARS-CoV-2 clearance of SARS-CoV-2. These receptors detect signals and initiate NF-κB and IRF activation. Activation can occur through the MyD88-dependent and MyD88-independent pathways, ultimately leading to the expression of cytokines and interferon (IFN-I). The binding of viral RNA to RIG-I or MDA5 prompts the creation of MAVS polymers in mitochondria, followed by the subsequent attachment of TRAFs. TRAFs activate the NF-κB, and interferon regulatory factors (IRFs), mainly IRF-3 and IRF-7. This process leads to the expression of antiviral interferon-stimulated genes (ISGs) and pro-inflammatory cytokines. Cytosolic DNA sensors, primarily cGAS detect viral DNA, including dsDNA from DNA viruses or reverse-transcribed DNA from retroviruses. Upon binding to dsDNA, cGAS becomes activated and catalyses the production of a second messenger cyclic GMP-AMP (cGAMP). cGAMP binds and activates STING, which recruits and activates TBK1. Activated TBK1 phosphorylates the transcription factor IRF3 leading to the expression of ISGs. Activation of the JAK-STAT pathway by IFN and cytokines initiates the innate immune response against viral infections. The role of this pathway is critical in various physiological and pathological processes like cancer development, inflammation, tissue damage, and viral infections. The binding of Type I IFN to IFNα receptors (IFNAR) activates JAKs, which in turn phosphorylates and moves STATs to the nucleus. This process leads to the expression of antiviral ISGs. Once the STAT1-STAT2 heterodimer is formed, it binds to IRF9 to create the transcriptionally active ISGF3. The early immune response to viral infections heavily relies on the activation of the Jak2/STAT3 signalling pathway by Il-6, which facilitates virus clearance through neutrophils. The IL-6 protein binds to the IL-6R receptor, which is composed of the IL-6α receptor molecule and the gp130 signal transducer, allowing cell signalling. JAK2 activation induced by IL-6 through gp130 results in the activation of STATs, particularly STAT3. Abbreviations: ISGs—interferon-stimulated genes; cGAMP—cyclic GMP-AMP; cGAS—(cyclic GMP-AMP synthase); GAS—interferon-activated site; IFNs—interferons; IKKα—IκB kinase α; IRF9—interferon regulatory factor 9; ISGF3—INF-stimulated gene factor 3; ISGs—interferon-stimulated genes; ISRE—interferon-stimulated response element; JAK—Janus kinase; MDA5—melanoma differentiation-associated protein 5; MODS—multiple organ dysfunction syndrome; MyD88—myeloid differentiation primary response 88; NEMO—NF-κB essential modulator; PAMPs—pathogen-associated molecular patterns; RIG-I—retinoic acid-inducible gene I; STAT—signal transducer and activator of transcription; STING—stimulator of interferon genes; TBK1—TANK-binding kinase; TRAF—tumour necrosis factor receptor-related factor; TRAF6—tumour necrosis factor receptor-related factor 6; TRAM—trif-related adaptor molecule; TRIF—domain-containing adaptor protein inducing interferon β; Tyk2—tyrosine kinase 2. Different colours in the figure represent various components of the signaling pathways–blueindicates MyD88-dependent and cGAS-STING pathways, green represents IRF, and pink represents the JAK/STAT pathway. c. (Created with BioRender.com)
Paper: Post-Acute Sequelae and Mitochondrial Aberration in SARS-CoV-2 Infection. Charles Ward, et al. Int J Mol Sci. 2024 Aug;25(16). PMC11354507, F2
Pathway figure: Inflammation triggered by macrophage after SARS-CoV-2 infection
